cholesterol:oxygen oxidoreductase
KEGG reaction R01459

[Equation]
Cholesterol + Oxygen <=> Cholest-4-en-3-one + Hydrogen peroxide

[Compounds]
  Oxygen (C00007, O2)
  Hydrogen peroxide (C00027, H2O2)
  Cholesterol (C00187, C27H46O)
  Cholest-4-en-3-one (C00599, C27H44O)

[Substrate-product pairs]
  Cholesterol / Cholest-4-en-3-one (RC00146)
  Oxygen / Hydrogen peroxide (RC02755)

[Pathways]
  Steroid degradation (map00984)
  Microbial metabolism in diverse environments (map01120)

[Enzymes]
  cholesterol oxidase (EC 1.1.3.6)

[Orthologs]
  cholesterol oxidase (choD, K03333)
